NrdR regulon
Bifidobacterium bifidum NCIMB 41171, RegPrecise 3

Biological process: Deoxyribonucleotide biosynthesis
Effector: Deoxyribonucleotides
Regulator family: NrdR
Regulator locus tag: BbifN4_010100002274
Regulog: NrdR - Bifidobacteriaceae
Regulator type: Transcription factor
Regulation mode: repressor
Size: 6 genes in 2 operons
Method: comparative genomics reconstruction; positions are relative to the first gene's start codon

Regulated operons:
Operon nrdH-nrdI-nrdE-nrdF
  Sites: ACACTACATATAGTGA at -121 (score 4.9); ACACGACTTGTAGGGG at -89 (score 4.2)
  nrdH (BbifN4_010100007467): Glutaredoxin-like protein NrdH, required for reduction of Ribonucleotide reductase class Ib
  nrdI (BbifN4_010100007462): Ribonucleotide reduction protein NrdI
  nrdE (BbifN4_010100007457): Ribonucleotide reductase of class Ib (aerobic), alpha subunit (EC 1.17.4.1)
  nrdF (BbifN4_010100007452): Ribonucleotide reductase of class Ib (aerobic), beta subunit (EC 1.17.4.1)
Operon nrdD-nrdG
  Site: CCACTATATCTAGGGG at -124 (score 5.2)
  nrdD (BbifN4_010100001805): Ribonucleotide reductase of class III (anaerobic), large subunit (EC 1.17.4.2)
  nrdG (BbifN4_010100001810): Ribonucleotide reductase of class III (anaerobic), activating protein (EC 1.97.1.4)
